MIBiG BGC0000285: flaviolin, flaviolin rhamnoside, 3,3'-diflaviolin

Organism: Saccharopolyspora erythraea (NCBI taxon 1836)
Biosynthetic class: PKS, Type III; saccharide, oligosaccharide
Locus: AY078067.1. Evidence linking the locus to the compound: Knock-out studies
Annotation: completeness complete, quality questionable.

Compounds
flaviolin: C10H6O5, 206.0215 Da; SMILES C1=C(C=C2C(=C1O)C(=CC(=O)C2=O)O)O; database ids pubchem:160478
flaviolin rhamnoside: C16H16O9, 352.0794 Da; SMILES O=C1C=C(O)C(C2=CC(O[C@H]3O[C@H](C)[C@@H](O)[C@H](O)[C@@H]3O)=CC(O)=C21)=O
3,3'-diflaviolin: C20H10O10, 410.0274 Da; SMILES O=C1C=C(O)C(C2=CC(O)=C(C3=C(O)C=C(C(C(O)=CC4=O)=O)C4=C3O)C(O)=C21)=O; bioactivity: UV protective

This type III PKS containing cluster is involved in the formation of red-brown pigment/melanin, and equivalent clusters have been studied in other organisms, e.g. PMID 10476972; 11723138; 15659395; 15701630; 16291687. The PKS product THN (1,3,6,8-tetrahydroxynaphthalene) of these clusters are variously oxidized/dimerized/polymerized by the action of additional enzymes in the cluster including a cytochrome P450 monooxygenase (RppB) and a monooxygenase of the cupin domain superfamily. The products of these clusters have been shown to provide resistance to UV radiation. Flaviolin rhamnoside is believed to be a shunt metabolite, or by-product, in which flaviolin is serendipitously used as an aglycone substrate by some unidentified glycosyl transferase.

Genes, in cluster order
AAL78049.1 (58 aa, + strand): ORFA
AAL78050.1 (409 aa, + strand): ORFB. predicted role: transport
AAL78051.1 (174 aa, - strand): ORFC
AAL78052.1 (222 aa, + strand): ORFD. predicted role: regulatory
rppA (AAL78053.1; 367 aa, + strand): Type III PKS. role: scaffold biosynthesis (shown by knock-out); domains Chal_sti_synt_N, Chal_sti_synt_C
rppB (AAL78054.1; 401 aa, + strand): Cytochrome P450 monooxygenase. predicted role: biosynthetic, additional; domains p450
ORF3 (AAL78055.1; 179 aa, + strand): Quinone forming monooxygenase
AAL78056.1 (208 aa, + strand): ORFE. predicted role: regulatory
AAL78057.1 (948 aa, - strand): ORFF

References: PMID 12028378